Organism: Homo sapiens
Category: Metabolite Pathway / Drug Action

## Summary
Ketoprofen (also known as (RS)-2-(3-benzoylphenyl)-propionic acid) is a nonsteroidal anti-inflammatory drug (NSAID). It can be used to treat rheumatoid arthritis, osteoarthritis, dysmenorrhea, and to alleviate moderate pain.. Ketoprofen can block prostaglandin synthesis by the action of inhibition of prostaglandin G/H synthase 1 and 2. Prostaglandin G/H synthase 1 and 2 catalyze the arachidonic acid to prostaglandin G2, and also catalyze prostaglandin G2 to prostaglandin H2 in the metabolism pathway. Because of hypothalamus action, antipyretic effects may occur which will lead to vasodilation, increased peripheral blood flow and subsequent heat dissipation.

## Steps
1. PC(14:0/20:4(5Z,8Z,11Z,14Z)) + Water <=> LysoPC(14:0/0:0) + Arachidonic acid; catalyst: Cytosolic phospholipase A2 beta (PLA2G4B); EC 3.1.1.4; in Cytoplasm
2. Arachidonic acid + Oxygen + NADPH => Water + NADP + 20-Hydroxyeicosatetraenoic acid; catalyst: Leukotriene-B(4) omega-hydroxylase 2 (CYP4F3); in Endoplasmic Reticulum
3. Oxygen + Arachidonic acid => 12(S)-HPETE; catalyst: Arachidonate 12-lipoxygenase, 12S-type (ALOX12); in Cytoplasm
4. 12(S)-HPETE => 12(S)-HETE; spontaneous; in Endoplasmic Reticulum
5. 12(S)-HPETE => 12-KETE; spontaneous; in Endoplasmic Reticulum
6. Oxygen + Arachidonic acid => 15(S)-HPETE; catalyst: Arachidonate 15-lipoxygenase (ALOX15); in Cytoplasm
7. 15(S)-HPETE => 5,6-Epoxytetraene; spontaneous; in Endoplasmic Reticulum
8. 5,6-Epoxytetraene => Leukotriene A4; spontaneous; in Endoplasmic Reticulum
9. Water + Leukotriene A4 => Leukotriene B4; catalyst: Leukotriene A-4 hydrolase (LTA4H); EC 3.3.2.6; in Cytoplasm
10. Oxygen + NADPH + Leukotriene B4 => Water + 20-Hydroxy-leukotriene B4 + NADP; catalyst: Leukotriene-B(4) omega-hydroxylase 1 (CYP4F2); in Endoplasmic Reticulum Membrane
11. 20-Hydroxy-leukotriene B4 => 20-Carboxy-leukotriene B4; spontaneous; in Endoplasmic Reticulum
12. Leukotriene B4 => 12-Keto-leukotriene B4; spontaneous; in Endoplasmic Reticulum Membrane
13. Leukotriene A4 + Glutathione => Leukotriene C4; catalyst: Leukotriene C4 synthase (LTC4S); EC 4.4.1.20; in Endoplasmic Reticulum Membrane
14. Water + Leukotriene C4 => Leukotriene D4 + L-Glutamic acid; catalyst: Gamma-glutamyltranspeptidase 1 (GGT1); in Cytoplasm
15. 15(S)-HPETE + 2 Glutathione => Water + Oxidized glutathione + 15(S)-HETE; catalyst: Glutathione peroxidase 1 (GPX1); EC 1.11.1.9; in Cytoplasm
16. 15(S)-HPETE + Oxygen => Water + 15H-11,12-EETA; catalyst: Cytochrome P450 2C8 (CYP2C8); EC 1.14.14.1; in Endoplasmic Reticulum Membrane
17. Oxygen + 15H-11,12-EETA => Water + 11,12,15-THETA; catalyst: Cytochrome P450 2C8 (CYP2C8); EC 1.14.14.1; in Endoplasmic Reticulum Membrane
18. 15(S)-HPETE + Oxygen => Water + 11H-14,15-EETA; catalyst: Cytochrome P450 2C8 (CYP2C8); EC 1.14.14.1; in Endoplasmic Reticulum Membrane
19. Oxygen + 11H-14,15-EETA => Water + 11,14,15-THETA; catalyst: Cytochrome P450 2C8 (CYP2C8); EC 1.14.14.1; in Endoplasmic Reticulum Membrane
20. Oxygen + Arachidonic acid => 8(S)-HPETE; catalyst: Arachidonate 15-lipoxygenase B (ALOX15B); in Cytoplasm
21. 8(S)-HPETE => 8-HETE; spontaneous; in Endoplasmic Reticulum
22. Arachidonic acid + Oxygen => Water + 20-Hydroxyeicosatetraenoic acid; catalyst: Cytochrome P450 4F8 (CYP4F8) in Endoplasmic Reticulum, Cytochrome P450 2U1 (CYP2U1), Cytochrome P450 4A11 (CYP4A11); EC 1.14.15.3; in Endoplasmic Reticulum Membrane
23. Arachidonic acid => 8-Isoprostane; spontaneous; in Endoplasmic Reticulum
24. 8-Isoprostane => 2,3-Dinor-8iso prostaglandin F1α; spontaneous; in Endoplasmic Reticulum
25. 8-Isoprostane => 2,3-Dinor-8iso prostaglandin F2α; spontaneous; in Endoplasmic Reticulum
26. Oxygen + Arachidonic acid => Water + 5,6-Epoxy-8,11,14-eicosatrienoic acid; catalyst: Cytochrome P450 2B6 (CYP2B6); EC 1.14.13.-; in Endoplasmic Reticulum Membrane
27. Water + 5,6-Epoxy-8,11,14-eicosatrienoic acid => 5,6-DHET; catalyst: Epoxide hydratase 2 (EPHX2); in Cytoplasm
28. Oxygen + Arachidonic acid => Water + 8,9-Epoxyeicosatrienoic acid; catalyst: Cytochrome P450 2B6 (CYP2B6); EC 1.14.13.-; in Endoplasmic Reticulum Membrane
29. Water + 8,9-Epoxyeicosatrienoic acid => 8,9-DiHETrE; catalyst: Epoxide hydratase 2 (EPHX2); in Cytoplasm
30. Oxygen + Arachidonic acid => Water + 5-HPETE; catalyst: Arachidonate 5-lipoxygenase (ALOX5); EC 1.13.11.34; in Cytoplasm
31. 5-HPETE + 2 Glutathione => 5-HETE + Water + Oxidized glutathione; catalyst: Glutathione peroxidase 1 (GPX1); EC 1.11.1.9; in Cytoplasm
32. 5-HETE => 5-KETE; spontaneous; in Endoplasmic Reticulum
33. Oxygen + 5-HPETE => Water + Leukotriene A4; catalyst: Arachidonate 5-lipoxygenase (ALOX5); EC 1.13.11.34; in Cytoplasm
34. Oxygen + Arachidonic acid => 19(S)-HETE + Water; catalyst: Cytochrome P450 2U1 (CYP2U1), Cytochrome P450 2J2 (CYP2J2), Cytochrome P450 2E1 (CYP2E1); in Endoplasmic Reticulum Membrane
35. Oxygen + Arachidonic acid => 12(R)-HPETE; catalyst: Arachidonate 12-lipoxygenase, 12R-type (ALOX12B); EC 1.13.11.-; in Endoplasmic Reticulum Membrane
36. 12(R)-HPETE => 12(R)-HETE; spontaneous; in Endoplasmic Reticulum
37. Oxygen + Arachidonic acid => Water + 11,12-Epoxyeicosatrienoic acid; catalyst: Cytochrome P450 2B6 (CYP2B6); EC 1.14.13.-; in Endoplasmic Reticulum Membrane
38. 11,12-Epoxyeicosatrienoic acid + Water => 11,12-DiHETrE; catalyst: Epoxide hydratase 2 (EPHX2); in Cytoplasm
39. Oxygen + Arachidonic acid => Water + 16(R)-HETE; catalyst: Cytochrome P450 2C8 (CYP2C8); EC 1.14.14.1; in Endoplasmic Reticulum Membrane
40. Oxygen + Arachidonic acid => Water + 14,15-Epoxy-5,8,11-eicosatrienoic acid; catalyst: Cytochrome P450 2B6 (CYP2B6); EC 1.14.13.-; in Endoplasmic Reticulum Membrane
41. 14,15-Epoxy-5,8,11-eicosatrienoic acid + Water => 14,15-DiHETrE; catalyst: Epoxide hydratase 2 (EPHX2); in Cytoplasm
42. 2 Oxygen + Arachidonic acid => Prostaglandin G2; catalyst: Prostaglandin G/H synthase 2 (PTGS2), Prostaglandin G/H synthase 1 (PTGS1); EC 1.14.99.1; in Endoplasmic Reticulum Membrane
43. Prostaglandin G2 => Water + Prostaglandin H2; catalyst: Prostaglandin G/H synthase 2 (PTGS2), Prostaglandin G/H synthase 1 (PTGS1); EC 1.14.99.1; in Endoplasmic Reticulum Membrane
44. Prostaglandin H2 => Thromboxane A2; catalyst: Thromboxane-A synthase (TBXAS1); EC 5.3.99.5; in Endoplasmic Reticulum Membrane
45. Thromboxane A2 => Thromboxane B2; spontaneous; in Endoplasmic Reticulum
46. Thromboxane B2 => 11-Dehydro-thromboxane B2; spontaneous; in Endoplasmic Reticulum
47. Prostaglandin H2 => Prostaglandin I2; catalyst: Prostacyclin synthase (PTGIS); EC 5.3.99.4; in Endoplasmic Reticulum Membrane
48. Prostaglandin I2 => 6-Keto-prostaglandin F1a; spontaneous; in Endoplasmic Reticulum
49. 6-Keto-prostaglandin F1a => 6-Ketoprostaglandin E1; spontaneous; in Endoplasmic Reticulum
50. Prostaglandin H2 => Prostaglandin E2; catalyst: Prostaglandin E synthase (PTGES); EC 5.3.99.3; in Endoplasmic Reticulum Membrane
51. Prostaglandin E2 + NADPH => Prostaglandin F2a + NADP; catalyst: Carbonyl reductase [NADPH] 1 (CBR1); in Cytoplasm
52. Prostaglandin E2 => Prostaglandin A2; spontaneous; in Endoplasmic Reticulum
53. Prostaglandin A2 => Prostaglandin-c2; spontaneous; in Endoplasmic Reticulum
54. Prostaglandin-c2 => Prostaglandin B2; spontaneous; in Endoplasmic Reticulum
55. Prostaglandin H2 => Prostaglandin D2; catalyst: Prostaglandin-H2 D-isomerase (PTGDS); EC 5.3.99.2; in Cytoplasm
56. Prostaglandin D2 => Prostaglandin J2; spontaneous; in Endoplasmic Reticulum
57. Prostaglandin J2 => δ-12-Prostaglandin J2; spontaneous; in Endoplasmic Reticulum
58. δ-12-Prostaglandin J2 => 15-Deoxy-d-12,14-PGJ2; spontaneous; in Endoplasmic Reticulum
59. Prostaglandin D2 + NADPH => 11-Epi-PGF2a + NADP; catalyst: Aldo-keto reductase family 1 member C3 (AKR1C3); in Cytoplasm
60. Prostaglandin H2 => Prostaglandin F2a; catalyst: Prostamide/prostaglandin F synthase (PRXL2B); EC 1.11.1.20; in Cytoplasm

## Regulation
Ketoprofen inhibits (-) Prostaglandin G/H synthase 2 (PTGS2)
Ketoprofen inhibits (-) Prostaglandin G/H synthase 1 (PTGS1)

## Proteins
Cytochrome P450 4A11 (CYP4A11, Q02928); Aldo-keto reductase family 1 member C3 (AKR1C3, P42330); Leukotriene C4 synthase (LTC4S, Q16873); Glutathione peroxidase 1 (GPX1, P07203); Cytochrome P450 2U1 (CYP2U1, Q7Z449); Cytochrome P450 2E1 (CYP2E1, P05181); Cytochrome P450 2B6 (CYP2B6, P20813); Cytochrome P450 4F8 (CYP4F8, P98187); Cytochrome P450 2J2 (CYP2J2, P51589); Cytochrome P450 2C8 (CYP2C8, P10632); Prostaglandin-H2 D-isomerase (PTGDS, P41222); Thromboxane-A synthase (TBXAS1, P24557); Prostaglandin E synthase (PTGES, O14684); Carbonyl reductase [NADPH] 1 (CBR1, P16152); Cytosolic phospholipase A2 beta (PLA2G4B, P0C869); Prostacyclin synthase (PTGIS, Q16647); Bifunctional epoxide hydrolase 2 (EPHX2, P34913); Gamma-glutamyltranspeptidase 1 (GGT1, P19440); Leukotriene-B(4) omega-hydroxylase 2 (CYP4F3, Q08477); Leukotriene-B(4) omega-hydroxylase 1 (CYP4F2, P78329); Leukotriene A-4 hydrolase (LTA4H, P09960); Prostamide/prostaglandin F synthase (PRXL2B, Q8TBF2); Arachidonate 15-lipoxygenase (ALOX15, P16050); Arachidonate 12-lipoxygenase, 12S-type (ALOX12, P18054); Arachidonate 15-lipoxygenase B (ALOX15B, O15296); Prostaglandin G/H synthase 1 (PTGS1, P23219); Prostaglandin G/H synthase 2 (PTGS2, P35354); Arachidonate 5-lipoxygenase (ALOX5, P09917); Arachidonate 12-lipoxygenase, 12R-type (ALOX12B, O75342)

## Metabolites
11,12,15-THETA; 11,12-DiHETrE; 11,12-Epoxyeicosatrienoic acid; 11,14,15-THETA; 11-Dehydro-thromboxane B2; 11-Epi-PGF2a; 11H-14,15-EETA; 12(R)-HETE; 12(R)-HPETE; 12(S)-HETE; 12(S)-HPETE; 12-KETE; 12-Keto-leukotriene B4; 14,15-DiHETrE; 14,15-Epoxy-5,8,11-eicosatrienoic acid; 15(S)-HETE; 15(S)-HPETE; 15-Deoxy-d-12,14-PGJ2; 15H-11,12-EETA; 16(R)-HETE; 19(S)-HETE; 2,3-Dinor-8iso prostaglandin F1α; 2,3-Dinor-8iso prostaglandin F2α; 20-Carboxy-leukotriene B4; 20-Hydroxy-leukotriene B4; 20-Hydroxyeicosatetraenoic acid; 5,6-DHET; 5,6-Epoxy-8,11,14-eicosatrienoic acid; 5,6-Epoxytetraene; 5-HETE; 5-HPETE; 5-KETE; 6-Keto-prostaglandin F1a; 6-Ketoprostaglandin E1; 8(S)-HPETE; 8,9-DiHETrE; 8,9-Epoxyeicosatrienoic acid; 8-HETE; 8-Isoprostane; Arachidonic acid; Glutathione; Ketoprofen; L-Glutamic acid; Leukotriene A4; Leukotriene B4; Leukotriene C4; Leukotriene D4; LysoPC(14:0/0:0); NADP; NADPH; Oxidized glutathione; Oxygen; PC(14:0/20:4(5Z,8Z,11Z,14Z)); Prostaglandin A2; Prostaglandin B2; Prostaglandin D2; Prostaglandin E2; Prostaglandin F2a; Prostaglandin G2; Prostaglandin H2; Prostaglandin I2; Prostaglandin J2; Prostaglandin-c2; Thromboxane A2; Thromboxane B2; Water; δ-12-Prostaglandin J2

## References
PMID 2512924, PMID 1907252, PMID 1734857, PMID 8181472, PMID 8473346, PMID 1380156, PMID 10492403, PMID 10860554, PMID 10833273, PMID 3654641, PMID 2821541, PMID 7628486, PMID 8052639, PMID 7937884, PMID 8626689, PMID 2904146, PMID 2907498, PMID 2563599, PMID 10220143, PMID 12496980, PMID 3658677, PMID 8185632

Pathway: Ketoprofen Action Pathway (SMP0000085, PW000130)